Left side:
- L-threonine [L-threonine zwitterion] (outside): CHEBI:57926; formula C4H9NO3, charge 0; SMILES C[C@@H](O)[C@H]([NH3+])C(=O)[O-]
- L-alanine [L-alanine zwitterion] (inside): CHEBI:57972; formula C3H7NO2, charge 0; SMILES C[C@H]([NH3+])C(=O)[O-]
- Na(+) [sodium(1+)] (outside): CHEBI:29101; formula Na, charge 1; SMILES [Na+]
Right side:
- L-threonine [L-threonine zwitterion] (inside): CHEBI:57926; formula C4H9NO3, charge 0; SMILES C[C@@H](O)[C@H]([NH3+])C(=O)[O-]
- L-alanine [L-alanine zwitterion] (outside): CHEBI:57972; formula C3H7NO2, charge 0; SMILES C[C@H]([NH3+])C(=O)[O-]
- Na(+) [sodium(1+)] (inside): CHEBI:29101; formula Na, charge 1; SMILES [Na+]
Reaction SMILES (left to right): C[C@@H](O)[C@H]([NH3+])C(=O)[O-].C[C@H]([NH3+])C(=O)[O-].[Na+]>>C[C@@H](O)[C@H]([NH3+])C(=O)[O-].C[C@H]([NH3+])C(=O)[O-].[Na+]
Status: approved, transport across a membrane, chemically balanced.

Enzymes curated in Swiss-Prot (3 proteins, 3 organisms):
- Homo sapiens (Human): SLC1A4, Neutral amino acid transporter A (P43007; experimental; PMID:8910405)
- Bos taurus (Bovine): SLC1A4, Neutral amino acid transporter A (A2VDL4; by similarity)
- Mus musculus (Mouse): Slc1a4, Neutral amino acid transporter A (O35874; by similarity)

Literature: PMID:8910405

These participants make up RHEA:84343: L-threonine(out) + L-alanine(in) + Na(+)(out) = L-threonine(in) + L-alanine(out) + Na(+)(in)
